Organism: Gluconobacter oxydans (strain 621H) (Gluconobacter suboxydans)

Sub-pathway: S-adenosyl-L-methionine from L-methionine
Step 1 of 1: S-adenosylmethionine synthase, gene metK (GOX0866), UniProt Q5FSK6, EC 2.5.1.6
  L-methionine + ATP + H2O = S-adenosyl-L-methionine + phosphate + diphosphate [RHEA:21080]
  Cofactors: Mg(2+), K(+)
  Location: Cytoplasm
  Function: Catalyzes the formation of S-adenosylmethionine (AdoMet) from methionine and ATP. The overall synthetic reaction is composed of two sequential steps, AdoMet formation and the subsequent tripolyphosphate hydrolysis which occurs prior to release of AdoMet from the enzyme.
  Evidence for the pathway: by sequence model

Pathway: S-adenosyl-L-methionine biosynthesis (amino-acid biosynthesis) in Gluconobacter oxydans (strain 621H) (Gluconobacter suboxydans).
